Reaction: diphosphate (MNXM11) + a deoxyribonucleic acid (MNXM162317) + AMP (MNXM728294) = ATP (MNXM3) + 5-Phospho-terminated-DNAs (MNXM488482) + 3-Hydroxy-Terminated-DNAs (MNXM728569)
Mass and charge balanced.
Compounds:
- diphosphate (MNXM11; chebi:33019), HO7P2, charge -3, SMILES [H]OP(=O)([O-])OP(=O)([O-])[O-]
- a deoxyribonucleic acid (MNXM162317; metacycM:DNA-N), C10H14O14P3*4, charge -3, SMILES [*]OP(=O)([O-])OC[C@H]1O[C@@H]([*])C[C@@H]1OP(=O)([O-])OC[C@H]1O[C@@H]([*])C[C@@H]1OP(=O)([O-])O[*]
- AMP (MNXM728294; chebi:456215), C10H12N5O7P, charge -2, SMILES NC1=NC=NC2=C1N=CN2[C@@H]1O[C@H](COP(=O)([O-])[O-])[C@@H](O)[C@H]1O
- ATP (MNXM3; chebi:30616), C10H12N5O13P3, charge -4, SMILES NC1=NC=NC2=C1N=CN2[C@@H]1O[C@H](COP(=O)([O-])OP(=O)([O-])OP(=O)([O-])[O-])[C@@H](O)[C@H]1O
- 5-Phospho-terminated-DNAs (MNXM488482; seedM:cpd22159), C5H7O9P2*2, charge -3, SMILES [*]OP(=O)([O-])O[C@H]1C[C@H]([*])O[C@@H]1COP(=O)([O-])[O-]
- 3-Hydroxy-Terminated-DNAs (MNXM728569; seedM:cpd22020), C5H8O6P*2, charge -1, SMILES [*]OP(=O)([O-])OC[C@H]1O[C@@H]([*])C[C@@H]1O

The same reaction in each source database:
- ModelSEED: ATP + 3-Hydroxy-Terminated-DNAs + 5-Phospho-terminated-DNAs = PPi + AMP + H+ + DNA-N

Names: DNA ligase (ATP)
EC numbers: 6.5.1.1 (DNA ligase (ATP))
Source identifiers: ModelSEED rxn44587
MetaNetX MNXR185808
